Ortholog: 40S small subunit processome assembly factor 1
KEGG ortholog K28798
Symbol: FSAF1, FAF1

[Genes in model organisms]
Homo sapiens (human): FSAF1
Drosophila melanogaster (fruit fly): CG1738
